A drug

Properties
* Formula: C20H24N2O5
* Exact mass: 372.1685
* Mol weight: 372.415

Efficacy
* Antihypertensive

Targets
* ADRB

Pathways of the targets
* Neuroactive ligand-receptor interaction (hsa04080)
* Adrenergic signaling in cardiomyocytes (hsa04261)

Interactions
* Drug interaction

Class
* Cardiovascular agent
* DG01466  Adrenergic receptor antagonist
* DG01464  beta-Adrenergic receptor antagonist
* DG01461  beta1-Adrenergic receptor antagonist
* DG01462  beta2-Adrenergic receptor antagonist
* DG01463  beta3-Adrenergic receptor antagonist
* DG01465  alpha-Adrenergic receptor antagonist
* DG01457  alpha1-Adrenergic receptor antagonist

Name of this drug: Medroxalol (USAN/INN)
KEGG drug D04888

Classification
* Target-based classification of drugs > G Protein-coupled receptors > Rhodopsin family > Adrenaline > ADRB

Comment
* Chemical structure group: DG01317

Cross-references
* CAS: 56290-94-9
* PubChem: 47206652
* ChEMBL: CHEMBL113278
* LigandBox: D04888
* NIKKAJI: J12.613F
